# SUPT16H
Organism: Homo sapiens

Complexes listed under this subunit:
SUPT16H x2 [PDB; PDB:5xm2, PDB:5umu]